MNXR203971: reaction in the MetaNetX namespace

Reaction: (3R)-3-Hydroxyacyl-[acyl-carrier protein] (MNXM1563579) + NADP(+) (MNXM5) = Acetoacetyl-ACP (MNXM1563894) + NADPH (MNXM738702)
Not balanced or not checked.
Compounds:
- (3R)-3-Hydroxyacyl-[acyl-carrier protein] (MNXM1563579; vmhM:3haACP), C15H27N2O9PS*, charge -1, SMILES [*]OP(=O)([O-])OCC(C)(C)C(O)C(=O)NCCC(=O)NCCSC(=O)CC(C)O
- NADP(+) (MNXM5; chebi:58349), C21H25N7O17P3, charge -3, SMILES NC(=O)C1=CC=C[N+]([C@@H]2O[C@H](COP(=O)([O-])OP(=O)([O-])OC[C@H]3O[C@@H](N4C=NC5=C4N=CN=C5N)[C@H](OP(=O)([O-])[O-])[C@@H]3O)[C@@H](O)[C@H]2O)=C1
- Acetoacetyl-ACP (MNXM1563894; vmhM:actACP), C15H25N2O9PS*, charge -1, SMILES [*]OP(=O)([O-])OCC(C)(C)C(O)C(=O)NCCC(=O)NCCSC(=O)CC(C)=O
- NADPH (MNXM738702; chebi:57783), C21H26N7O17P3, charge -4, SMILES NC(=O)C1=CN([C@@H]2O[C@H](COP(=O)([O-])OP(=O)([O-])OC[C@H]3O[C@@H](N4C=NC5=C4N=CN=C5N)[C@H](OP(=O)([O-])[O-])[C@@H]3O)[C@@H](O)[C@H]2O)C=CC1

The same reaction in each source database:
- VMH 3OAR40: Nicotinamide adenine dinucleotide phosphate - reduced + h + Acetoacetyl-ACP => Nicotinamide adenine dinucleotide phosphate + (3R)-3-Hydroxyacyl-[acyl-carrier protein]
